MNXR105412: Postulated transport reaction

Reaction: choloyl-CoA (MNXM1104082) [side 1] = choloyl-CoA (MNXM1104082) [side 2]
Mass and charge balanced. Transport between compartments.

The same reaction in each source database:
- BiGG r0989 (Postulated transport reaction): Choloyl-CoA(4-) [cytosol] = Choloyl-CoA(4-) [endoplasmic reticulum]
- BiGG r0990 (Postulated transport reaction): Choloyl-CoA(4-) [cytosol] = Choloyl-CoA(4-) [peroxisome]
- VMH r0989: choloyl-CoA(4-) [endoplasmic reticulum] => choloyl-CoA(4-) [cytosol]
- VMH r0990: choloyl-CoA(4-) [peroxisome] => choloyl-CoA(4-) [cytosol]
